A glycan

Properties:
Mass: 1478.4
Composition: (Gal)1 (GalNAc)2 (GlcNAc)1 (Kdn)1 (LFuc)3

Name of this glycan: (Gal)1 (GalNAc)2 (GlcNAc)1 (Kdn)1 (LFuc)3
KEGG glycan G10445

Cross-references:
CCSD
GlyTouCan: G40887FS
JCGGDB: JCGG-STR015347

References:
Plancke Y et al. Structure of four acidic oligosaccharides from the jelly coat surrounding the eggs of Xenopus laevis. Eur J Biochem 231:434-9 (1995) PMID:7635155
